Reaction: gamma-L-glutamyl-L-cysteine gamma-glutamyl cyclotransferase (5-oxoproline-forming)
KEGG reaction R02743

[Equation]
gamma-L-Glutamyl-L-cysteine <=> 5-Oxoproline + L-Cysteine

[Compounds]
  L-Cysteine (C00097, C3H7NO2S)
  gamma-L-Glutamyl-L-cysteine (C00669, C8H14N2O5S)
  5-Oxoproline (C01879, C5H7NO3)

[Substrate-product pairs]
  L-Cysteine / gamma-L-Glutamyl-L-cysteine (RC00064)
  gamma-L-Glutamyl-L-cysteine / 5-Oxoproline (RC00777)

[Pathways]
  Glutathione metabolism (map00480)
  Metabolic pathways (map01100)

[Enzymes]
  gamma-glutamylcyclotransferase (EC 4.3.2.9)

[Orthologs]
  gamma-glutamylcyclotransferase (GGCT, K00682): human GGCT
  gamma-glutamylcyclotransferase, plant (GGCT, K22596): Arabidopsis AT1G44790, AT4G31290, AT5G26220
